Ortholog: DENN domain-containing protein 5
KEGG ortholog K20164
Symbol: DENND5

[Diseases]
Early infantile epileptic encephalopathy (H00606)

[Functional classification]
KEGG Orthology (KO) > Brite Hierarchies > Protein families: genetic information processing > Membrane trafficking
Membrane trafficking > Endosome - Golgi transport > Rab GTPases and associated proteins > Rab associated proteins

[Genes in model organisms]
Homo sapiens (human): DENND5B, DENND5A
Mus musculus (house mouse): Dennd5a, Dennd5b
Drosophila melanogaster (fruit fly): pns
Caenorhabditis elegans (nematode): lst-6
Rattus norvegicus (rat): Dennd5b, Dennd5a
Danio rerio (zebrafish): dennd5b, dennd5a

[Cross-references]
GO: 0017112

[References]
Yoshimura S et al. Family-wide characterization of the DENN domain Rab GDP-GTP exchange factors. J Cell Biol 191:367-81 (2010) PMID:20937701
